Bcl10 (MGI:MGI:1337994)
Organism: Mus musculus
Type: Gene Ontology causal activity model

Annotated activities:
- Bcl10 has cysteine-type endopeptidase activator activity involved in apoptotic process [PMID 10187815]
- Bcl10 acts causally upstream of or within cellular defense response [PMID 11163238]
- Bcl10 acts causally upstream of or within positive regulation of apoptotic process [PMID 9989495]
- Bcl10 acts causally upstream of or within immunoglobulin mediated immune response [PMID 11163238]
- Bcl10 acts causally upstream of or within not thymocyte apoptotic process [PMID 11163238]
- Bcl10 acts causally upstream of or within not B cell apoptotic process [PMID 11163238]
- Bcl10 acts causally upstream of or within not T cell apoptotic process [PMID 11163238]
- Bcl10 acts causally upstream of or within T cell apoptotic process [PMID 10753917]
- Bcl10 acts causally upstream of or within positive regulation of T cell activation [PMID 14614861]
- Bcl10 acts causally upstream of or within not positive regulation of JUN kinase activity [PMID 10187771]
- Bcl10 acts causally upstream of or within obsolete positive regulation of NF-kappaB transcription factor activity [PMID 9989495]
- Bcl10 acts causally upstream of or within B cell apoptotic process [PMID 10753917]
- Bcl10 acts causally upstream of or within regulation of T cell receptor signaling pathway [PMID 14614861]
- Bcl10 acts causally upstream of or within not obsolete positive regulation of NF-kappaB transcription factor activity [PMID 10187771]
- Bcl10 acts causally upstream of or within obsolete positive regulation of cysteine-type endopeptidase activity [PMID 10187815, PMID 10753917]
- Bcl10 acts causally upstream of or within not fibroblast apoptotic process [PMID 11163238]
- Bcl10 acts causally upstream of or within positive regulation of execution phase of apoptosis [PMID 10364242]
- Bcl10 acts causally upstream of or within positive regulation of extrinsic apoptotic signaling pathway [PMID 10753917]
- Bcl10 acts causally upstream of or within response to fungus [PMID 16862125]
- Bcl10 has protein binding; input Peli2 [PMID 15213237]
- Bcl10 has protein binding; input Malt1 [PMID 16495340]
- Bcl10 has protein heterodimerization activity [PMID 10364242]
- Bcl10 has protein homodimerization activity [PMID 10364242]
- Bcl10 has signaling adaptor activity; part of non-canonical NF-kappaB signal transduction [PMID 10187770, PMID 11163238]
Other statements:
- Bcl10 (located in cytoplasm (part of CD4-positive, alpha-beta T cell)) [PMID 12867038]
- Bcl10 (located in cytoplasm) [PMID 10187815]
- Bcl10 (located in immunological synapse) [PMID 14724296]
- Bcl10 (located in membrane raft (part of CD4-positive, alpha-beta T cell)) [PMID 12867038]